Ortholog: (R)-3-[(carboxymethyl)amino]fatty acid dioxygenase/decarboxylase
KEGG ortholog K25987
Symbol: scoE, mmaE
EC: 1.14.11.78

Functional classification:
* KEGG Orthology (KO) > Not Included in Pathway or Brite > Unclassified: metabolism > Enzymes with EC numbers
* Enzymes > 1. Oxidoreductases > 1.14  Acting on paired donors, with incorporation or reduction of molecular oxygen > 1.14.11  With 2-oxoglutarate as one donor, and incorporation of one atom of oxygen into each donor > 1.14.11.78  (R)-3-[(carboxymethyl)amino]fatty acid dioxygenase/decarboxylase

Genes in model organisms:
* Mycobacterium tuberculosis H37Rv: Rv0097

Cross-references:
* COG: COG2175

References:
* Harris NC et al. Biosynthesis of isonitrile lipopeptides by conserved nonribosomal peptide synthetase gene clusters in Actinobacteria. Proc Natl Acad Sci U S A 114:7025-7030 (2017) doi:10.1073/pnas.1705016114
* Jonnalagadda R et al. Biochemical and crystallographic investigations into isonitrile formation by a nonheme iron-dependent oxidase/decarboxylase. J Biol Chem 296:100231 (2021) doi:10.1074/jbc.RA120.015932
